Pathway figure: Insulin-Like Growth Factor 2 mRNA Binding Protein 3 Promotes Cell Proliferation of Malignant Mesothelioma Cells by Downregulating p27Kip1
Paper: Insulin-Like Growth Factor 2 mRNA Binding Protein 3 Promotes Cell Proliferation of Malignant Mesothelioma Cells by Downregulating p27Kip1 . Ihiro Endo, et al. Front Oncol. 2021;11:795467. PMC8807558, F6
Automatic matches of the figure's words to Homo sapiens gene names (unchecked): IGF2BP3, RB1, E2F1, E2F2, E2F3, E2F4, E2F5, E2F6, E2F7, E2F8, IFI27, PSMD9, ZNRD2, DCTN6, TMED7, H3P23, CDK2

Caption: IGF2BP3 represses p27, thereby affecting the downstream pathway and finally causing G1 arrest. (A) IGF2BP3 activates the CDK2/Cyclin E complex by repressing p27, which leads to the phosphorylation of RB and the release of the transcription factor E2F from RB, leading to the progression from G1 to S phase in the cell cycle. (B)Transfection with IGF2BP3 siRNA alone results in inhibition of cell proliferation with G1 phase arrest by increasing the expression of p27. Simultaneous transfection with IGF2BP3 and p27 siRNA prevents p27 upregulation by IGF2BP3 siRNA, leading to alleviation of G1 phase arrest and restoration of cell proliferation.
